MNXR163458: (E)-indol-3-ylacetaldoxime,[reduced NADPH---hemoprotein reductase],glutathione:oxygen oxidoreductase (oxime-hydroxylating)

Reaction: (E)-(indol-3-yl)acetaldehyde oxime (MNXM1364301) + glutathione (MNXM490899) + [Reduced NADPH---hemoprotein reductase] (MNXM728239) + O2 (MNXM735438) = (E)-1-(glutathione-S-yl)-2-(1H-indol-3-yl)acetohydroximate (MNXM1365502) + [Oxidized NADPH---hemoprotein reductase] (MNXM729103) + 2 H2O (WATER)
Not balanced or not checked.
Compounds:
- (E)-(indol-3-yl)acetaldehyde oxime (MNXM1364301; chebi:17545), C10H10N2O, charge 0, SMILES O/N=C/CC1=CNC2=C1C=CC=C2
- glutathione (MNXM490899; chebi:57925), C10H16N3O6S, charge -1, SMILES [NH3+][C@@H](CCC(=O)N[C@@H](CS)C(=O)NCC(=O)[O-])C(=O)[O-]
- [Reduced NADPH---hemoprotein reductase] (MNXM728239; keggC:C03024)
- O2 (MNXM735438; chebi:15379), O2, charge 0, SMILES O=O
- (E)-1-(glutathione-S-yl)-2-(1H-indol-3-yl)acetohydroximate (MNXM1365502; chebi:136444), C20H24N5O7S, charge -1, SMILES [NH3+][C@@H](CCC(=O)N[C@@H](CS/C(CC1=CNC2=C1C=CC=C2)=N/O)C(=O)NCC(=O)[O-])C(=O)[O-]
- [Oxidized NADPH---hemoprotein reductase] (MNXM729103; keggC:C03161)
- H2O (WATER; mnx:WATER), H2O, charge 0, SMILES [H]O[H]
EC numbers: 1.14.14.45 (aromatic aldoxime N-monooxygenase)

The same reaction in each source database:
- KEGG R11734 ((E)-indol-3-ylacetaldoxime,[reduced NADPH---hemoprotein reductase],glutathione:oxygen oxidoreductase (oxime-hydroxylating)): Indole-3-acetaldehyde oxime + [Reduced NADPH---hemoprotein reductase] + Glutathione + Oxygen <=> S-[(E)-N-Hydroxy(indol-3-yl)acetimidoyl]-L-glutathione + [Oxidized NADPH---hemoprotein reductase] + 2 H2O
